A lipid-related gene of Saccharomyces cerevisiae S288c (LIPID MAPS Proteome Database).

Function: Component of a cytoskeletal structure that is required for the formation of endocytic vesicles at the plasma membrane level.
Similarity: Contains 1 BAR domain. {ECO:0000255 PROSITE- ProRule:PRU00361}.
Subcellular Location: Cytoplasm, cytoskeleton.
GO function: cytoskeletal protein binding (IPI)
GO process: actin cortical patch localization (IMP); actin cytoskeleton organization (IMP); actin cytoskeleton reorganization (IMP); conjugation with cellular fusion (IMP); endocytosis (IMP); lipid tube assembly (IDA); response to osmotic stress (IMP); response to starvation (IMP)
GO component: actin cortical patch (IDA); mating projection (IDA); membrane raft (IDA)
Domains: Arfaptin homology (AH) domain/BAR domain; BAR domain

This is RVS161, amphiphysin-like protein RVS161 (Saccharomyces cerevisiae S288c).